Organism: Pseudomonas aeruginosa PAO1
General function: Involved in biosynthetic process
Specific function: Chorismate + L-glutamine = anthranilate + pyruvate + L-glutamate

Metabolites
2-Aminobenzoic acid; Ammonia; Chorismate; Hydrogen ion; L-Glutamate; L-Glutamine; Pyruvic acid; Water

Gene Ontology
Function: anthranilate synthase activity; carbon-carbon lyase activity; catalytic activity; lyase activity; oxo-acid-lyase activity
Process: biosynthetic process; metabolic process

Protein: Anthranilate synthase component 1 (trpE, PA0609); also called Anthranilate synthase component I